Enzyme: UDP-glucose---hexose-1-phosphate uridylyltransferase
EC 2.7.7.12
Class: Transferases > Transferring phosphorus-containing groups > Nucleotidyltransferases
Systematic name: UDP-alpha-D-glucose:alpha-D-galactose-1-phosphate uridylyltransferase
Also called: uridyl transferase; hexose-1-phosphate uridylyltransferase; uridyltransferase; hexose 1-phosphate uridyltransferase; UDP-glucose:alpha-D-galactose-1-phosphate uridylyltransferase

## Reaction
UDP-alpha-D-glucose + alpha-D-galactose 1-phosphate = alpha-D-glucose 1-phosphate + UDP-alpha-D-galactose

## Reactions in KEGG
UDP-glucose + alpha-D-Galactose 1-phosphate <=> D-Glucose 1-phosphate + UDP-alpha-D-galactose (R00955)

## Substrates
UDP-alpha-D-glucose; alpha-D-galactose 1-phosphate

## Products
alpha-D-glucose 1-phosphate; UDP-alpha-D-galactose

## Pathways
Galactose metabolism (map00052)
Amino sugar and nucleotide sugar metabolism (map00520)
Metabolic pathways (map01100)

## Orthologs
UDPglucose--hexose-1-phosphate uridylyltransferase (galT, GALT, K00965): human GALT; budding yeast GAL7; Arabidopsis AT5G18200; E. coli galT

## History
EC 2.7.7.12 created 1961

## References
KALCKAR HM et al. Uridyl transferases and the formation of uridine diphosphogalactose. Nature 172:1038 (1953) PMID:13111247
KURAHASHI K and SUGIMURA A. Purification and properties of galactose 1-phosphate uridyl transferase from Escherichia coli. J Biol Chem 235:940-6 (1960) PMID:14412847
Mayes JS and Hansen RG. Galactose 1-phosphate uridyl transferase. Methods Enzymol 9:708-713 (1966)
Saito S et al. Galactose 1-phosphate uridylyltransferase of Escherichia coli. II. Further purification and characterization. J Biol Chem 242:2362-8 (1967) PMID:5338129
SMITH EE and MILLS GT. The uridyl transferase of mammary gland. Biochim Biophys Acta 18:152 (1955) PMID:13260264
